Automatic matches of the figure's words to Homo sapiens gene names (unchecked): CERS3, CERS5, CERS2, CERS1, CERS4, DES, SMS, APOB

Caption: Mechanisms by which nutritional interventions alter ceramide metabolism (created by Figdraw 2.0). Key dietary nutrients/components, such as the dairy products, dietary fibers, unsaturated fatty acids, polyphenols, and calorie-restricted diet, are depicted in relation to their influences on ceramide synthesis and degradation pathways. The blue solid arrows represent the upregulation or downregulation of biochemicals or enzymes. Alk-SMase, alkaline sphingomyelinase; ApoB, apolipoprotein B; CDase, ceramidase; DES, dihydroceramide desaturase; FXR, farnesoid X receptor; ROS, reactive oxygen species; SMase, sphingomyelinase; SMS, sphingomyelin synthase; SPHK, sphingosine kinase
Paper: Role of dietary and nutritional interventions in ceramide-associated diseases. Shengnan Wang, et al. J Lipid Res. 2025 Jan;66(1). PMC11754522, F3
Pathway figure: Mechanisms by which nutritional interventions alter ceramide metabolism (created by Figdraw 2
